Murein Recycling in Escherichia coli 55989
Subsystem of iEC55989_1330, a genome-scale metabolic model of Escherichia coli 55989. It holds 38 reactions and 29 genes.

1. D-alanine-D-alanine dipeptidase, EC 3.4.13.22
   D-Alanyl-D-alanine + H2O -> 2 D-Alanine  (cytosol)
   Genes: ddpX [EC55989_1620]
   Rhea 20662, 20664; KEGG R07651; MetaNetX MNXR95675

2. Murein D,D-endopeptidase (murein3px4p) (periplasm)
   H2O + Two disacharide linked murein units, tripeptide crosslinked tetrapeptide (A2pm->D-ala) (middle of chain) -> Two linked disacharide tetrapeptide and tripeptide murein units (uncrosslinked, middle of chain)  (periplasm)
   Genes: dacB [EC55989_3600] or mepA [EC55989_2572] or pbpG [EC55989_2384]
   MetaNetX MNXR101435

3. Murein lytic transglycosylase (murein4p3p) (periplasm)
   Two linked disacharide tetrapeptide and tripeptide murein units (uncrosslinked, middle of chain) -> N-Acetyl-D-glucosamine(anhydrous)N-Acetylmuramyl-tripeptide + N-Acetyl-D-glucosamine(anhydrous)N-Acetylmuramyl-tetrapeptide  (periplasm)
   Genes: emtA [EC55989_1289] or yfhD [EC55989_2845] or mltC [EC55989_3256] or slt [EC55989_5054] or mltA [EC55989_3092] or mltB [EC55989_2963]
   MetaNetX MNXR143246

4. N-Acetyl-D-glucosamine(anhydrous)N-Acetylmuramyl-tripeptide amidase (periplasm)
   N-Acetyl-D-glucosamine(anhydrous)N-Acetylmuramyl-tripeptide + H2O -> L-alanine-D-glutamate-meso-2,6-diaminoheptanedioate + N-Acetyl-D-glucosamine(anhydrous)N-Acetylmuramic acid  (periplasm)
   Genes: amiA [EC55989_2724] or amiC [EC55989_3093] or amiB [EC55989_4724]
   MetaNetX MNXR95543

5. Tripeptide (LalaDgluMdap) transport via ABC system (periplasm)
   L-alanine-D-glutamate-meso-2,6-diaminoheptanedioate [periplasm] + ATP [cytosol] + H2O [cytosol] -> L-alanine-D-glutamate-meso-2,6-diaminoheptanedioate [cytosol] + ADP [cytosol] + H+ [cytosol] + Phosphate [cytosol]
   Genes: mppA [EC55989_1494] and oppB [EC55989_1341] and oppC [EC55989_1342] and oppD [EC55989_1343] and oppF [EC55989_1344]
   MetaNetX MNXR94970

6. L-alanyl-gamma-D-glutamyl-meso-diaminopimelate hydrolase
   L-alanine-D-glutamate-meso-2,6-diaminoheptanedioate + H2O -> Meso-2,6-Diaminoheptanedioate + L-alanine-D-glutamate  (cytosol)
   Genes: mpaA [EC55989_1490]
   MetaNetX MNXR101002

7. L-alanyl-gamma-glutamate epimerase, EC 5.1.1.20
   L-alanine-D-glutamate <-> L-alanine-L-glutamate  (cytosol)
   Genes: ycjG [EC55989_1489]
   Rhea 28394, 28395; KEGG R10938; MetaNetX MNXR95690

8. L-alanyl-gamma-L-glutamate peptidase, EC 3.4.13.18
   L-alanine-L-glutamate + H2O -> L-Alanine + L-Glutamate  (cytosol)
   Genes: pepD [EC55989_0261]
   Rhea 29336, 29337; MetaNetX MNXR101011

9. UDP-N-acetylmuramate:L-alanyl-gamma-D-glutamyl-meso-diaminopimelate ligase
   L-alanine-D-glutamate-meso-2,6-diaminoheptanedioate + ATP + UDP-N-acetylmuramate -> ADP + H+ + Phosphate + UDP-N-acetylmuramoyl-L-alanyl-D-gamma-glutamyl-meso-2,6-diaminopimelate  (cytosol)
   Genes: mpl [EC55989_4791]
   MetaNetX MNXR143440

10. GlcNAc-anhMurNAc transport in via proton symport (periplasm)
   N-Acetyl-D-glucosamine(anhydrous)N-Acetylmuramic acid [periplasm] + H+ [periplasm] -> N-Acetyl-D-glucosamine(anhydrous)N-Acetylmuramic acid [cytosol] + H+ [cytosol]
   Genes: ampG [EC55989_0447]
   MetaNetX MNXR95555

11. N-Acetyl-D-glucosamine(anhydrous)N-Acetylmuramyl beta -1,4-N-acetylglucosaminidase
   N-Acetyl-D-glucosamine(anhydrous)N-Acetylmuramic acid + H2O -> N-Acetyl-D-glucosamine + 1,6-anhydrous-N-Acetylmuramate  (cytosol)
   Genes: nagZ [EC55989_1219]
   MetaNetX MNXR95550

12. N-acetylglucosamine kinase, EC 2.7.1.59
   N-Acetyl-D-glucosamine + ATP -> N-Acetyl-D-glucosamine 6-phosphate + ADP + H+  (cytosol)
   Genes: ycfX [EC55989_1231]
   Rhea 17420, 17418; KEGG R01201; MetaNetX MNXR95249

13. 1,6-anhydrous-N-Acetylmuramate kinase
   1,6-anhydrous-N-Acetylmuramate + ATP + H2O -> N-acetylmuramate 6-phosphate + ADP + H+  (cytosol)
   Genes: anmK [EC55989_1808]
   MetaNetX MNXR95840

14. GlcNAc-anhMurNAc tripeptide transport in via proton symport (periplasm)
   N-Acetyl-D-glucosamine(anhydrous)N-Acetylmuramyl-tripeptide [periplasm] + H+ [periplasm] -> N-Acetyl-D-glucosamine(anhydrous)N-Acetylmuramyl-tripeptide [cytosol] + H+ [cytosol]
   Genes: ampG [EC55989_0447]
   MetaNetX MNXR95545

15. N-Acetyl-D-glucosamine(anhydrous)N-Acetylmuramyl-tripeptide beta -1,4-N-acetylglucosaminidase
   N-Acetyl-D-glucosamine(anhydrous)N-Acetylmuramyl-tripeptide + H2O -> N-Acetyl-D-glucosamine + 1,6-anhydrous-N-Acetylmuramyl-tripeptide  (cytosol)
   Genes: nagZ [EC55989_1219]
   MetaNetX MNXR95544

16. Anhydrous-N-Acetylmuramyl-tripeptide amidase
   1,6-anhydrous-N-Acetylmuramyl-tripeptide + H2O -> L-alanine-D-glutamate-meso-2,6-diaminoheptanedioate + 1,6-anhydrous-N-Acetylmuramate  (cytosol)
   Genes: ampD [EC55989_0103]
   MetaNetX MNXR95792

17. N-Acetyl-D-glucosamine(anhydrous)N-Acetylmuramyl-tripeptide amidase
   N-Acetyl-D-glucosamine(anhydrous)N-Acetylmuramyl-tripeptide + H2O -> L-alanine-D-glutamate-meso-2,6-diaminoheptanedioate + N-Acetyl-D-glucosamine(anhydrous)N-Acetylmuramic acid  (cytosol)
   Genes: ampD [EC55989_0103]
   MetaNetX MNXR95543

18. N-Acetyl-D-glucosamine(anhydrous)N-Acetylmuramyl-tetrapeptide amidase (periplasm)
   N-Acetyl-D-glucosamine(anhydrous)N-Acetylmuramyl-tetrapeptide + H2O -> L-alanine-D-glutamate-meso-2,6-diaminoheptanedioate-D-alanine + N-Acetyl-D-glucosamine(anhydrous)N-Acetylmuramic acid  (periplasm)
   Genes: amiA [EC55989_2724] or amiC [EC55989_3093] or amiB [EC55989_4724]
   MetaNetX MNXR95546

19. Tetrapeptide L,D-carboxypeptidase (periplasm)
   L-alanine-D-glutamate-meso-2,6-diaminoheptanedioate-D-alanine + H2O -> L-alanine-D-glutamate-meso-2,6-diaminoheptanedioate + D-Alanine  (periplasm)
   MetaNetX MNXR95049

20. Tetrapeptide (LalaDgluMdapDala) transport via ABC system (periplasm)
   L-alanine-D-glutamate-meso-2,6-diaminoheptanedioate-D-alanine [periplasm] + ATP [cytosol] + H2O [cytosol] -> L-alanine-D-glutamate-meso-2,6-diaminoheptanedioate-D-alanine [cytosol] + ADP [cytosol] + H+ [cytosol] + Phosphate [cytosol]
   Genes: oppA [EC55989_1340] and oppB [EC55989_1341] and oppC [EC55989_1342] and oppD [EC55989_1343] and oppF [EC55989_1344]
   MetaNetX MNXR95050

21. Tetrapeptide L,D-carboxypeptidase
   L-alanine-D-glutamate-meso-2,6-diaminoheptanedioate-D-alanine + H2O -> L-alanine-D-glutamate-meso-2,6-diaminoheptanedioate + D-Alanine  (cytosol)
   Genes: ldcA [EC55989_1288]
   MetaNetX MNXR95049

22. UDP-N-acetylmuramate:L-alanyl-gamma-D-glutamyl-meso-diaminopimelate-D-alanine ligase
   L-alanine-D-glutamate-meso-2,6-diaminoheptanedioate-D-alanine + ATP + UDP-N-acetylmuramate -> ADP + H+ + Phosphate + UDP-N-acetylmuramoyl-L-alanyl-D-gamma-glutamyl-meso-2,6-diaminopimelate-D-alanine  (cytosol)
   Genes: mpl [EC55989_4791]
   MetaNetX MNXR143441

23. UDP-N-acetylmuramoyl-L-alanyl-D-gamma-glutamyl-meso-2,6-diaminopimelate-D-alanine L,D-carboxypeptidase
   H2O + UDP-N-acetylmuramoyl-L-alanyl-D-gamma-glutamyl-meso-2,6-diaminopimelate-D-alanine -> D-Alanine + UDP-N-acetylmuramoyl-L-alanyl-D-gamma-glutamyl-meso-2,6-diaminopimelate  (cytosol)
   Genes: ldcA [EC55989_1288]
   MetaNetX MNXR105116

24. N-Acetyl-D-glucosamine(anhydrous)N-Acetylmuramyl-tetrapeptide L,D-carboxypeptidase (periplasmic)
   N-Acetyl-D-glucosamine(anhydrous)N-Acetylmuramyl-tetrapeptide + H2O -> D-Alanine + N-Acetyl-D-glucosamine(anhydrous)N-Acetylmuramyl-tripeptide  (periplasm)
   MetaNetX MNXR95547

25. GlcNAc-anhMurNAc tetrapeptide transport in via proton symport (periplasm)
   N-Acetyl-D-glucosamine(anhydrous)N-Acetylmuramyl-tetrapeptide [periplasm] + H+ [periplasm] -> N-Acetyl-D-glucosamine(anhydrous)N-Acetylmuramyl-tetrapeptide [cytosol] + H+ [cytosol]
   Genes: ampG [EC55989_0447]
   MetaNetX MNXR95549

26. N-Acetyl-D-glucosamine(anhydrous)N-Acetylmuramyl-tetrapeptide amidase
   N-Acetyl-D-glucosamine(anhydrous)N-Acetylmuramyl-tetrapeptide + H2O -> L-alanine-D-glutamate-meso-2,6-diaminoheptanedioate-D-alanine + N-Acetyl-D-glucosamine(anhydrous)N-Acetylmuramic acid  (cytosol)
   Genes: ampD [EC55989_0103]
   MetaNetX MNXR95546

27. N-Acetyl-D-glucosamine(anhydrous)N-Acetylmuramyl-tetrapeptide L,D-carboxypeptidase
   N-Acetyl-D-glucosamine(anhydrous)N-Acetylmuramyl-tetrapeptide + H2O -> D-Alanine + N-Acetyl-D-glucosamine(anhydrous)N-Acetylmuramyl-tripeptide  (cytosol)
   Genes: ldcA [EC55989_1288]
   MetaNetX MNXR95547

28. N-Acetyl-D-glucosamine(anhydrous)N-Acetylmuramyl-tetrapeptide beta -1,4-N-acetylglucosaminidase
   N-Acetyl-D-glucosamine(anhydrous)N-Acetylmuramyl-tetrapeptide + H2O -> N-Acetyl-D-glucosamine + 1,6-anhydrous-N-Acetylmuramyl-tetrapeptide  (cytosol)
   Genes: nagZ [EC55989_1219]
   MetaNetX MNXR95548

29. Anhydrous-N-Acetylmuramyl-tetrapeptide amidase
   1,6-anhydrous-N-Acetylmuramyl-tetrapeptide + H2O -> L-alanine-D-glutamate-meso-2,6-diaminoheptanedioate-D-alanine + 1,6-anhydrous-N-Acetylmuramate  (cytosol)
   Genes: ampD [EC55989_0103]
   MetaNetX MNXR95793

30. Anhydrous-N-Acetylmuramyl-tetrapeptide L,D-carboxypeptidase
   1,6-anhydrous-N-Acetylmuramyl-tetrapeptide + H2O -> D-Alanine + 1,6-anhydrous-N-Acetylmuramyl-tripeptide  (cytosol)
   Genes: ldcA [EC55989_1288]
   MetaNetX MNXR95794

31. Murein D,D-endopeptidase (murein5px4p) (periplasm)
   H2O + Two disacharide linked murein units, pentapeptide crosslinked tetrapeptide (A2pm->D-ala) (middle of chain) -> Two linked disacharide pentapeptide and tetrapeptide murein units (uncrosslinked, middle of chain)  (periplasm)
   Genes: dacB [EC55989_3600] or mepA [EC55989_2572] or pbpG [EC55989_2384]
   MetaNetX MNXR101436

32. Murein D,D-endopeptidase (murein4px4px4p) (periplasm)
   H2O + Three disacharide linked murein units (tetrapeptide crosslinked tetrapeptide (A2pm->D-ala) & tetrapeptide corsslinked tetrapeptide (A2pm->D-ala)) (middle of chain) -> Three disacharide linked murein units (tetrapeptide crosslinked tetrapeptide (A2pm->D-ala), one uncrosslinked tetrapaptide) (middle of chain)  (periplasm)
   Genes: dacB [EC55989_3600] or mepA [EC55989_2572] or pbpG [EC55989_2384]
   MetaNetX MNXR143211

33. Murein lytic transglycosylase (murein4px4p4p) (periplasm)
   Three disacharide linked murein units (tetrapeptide crosslinked tetrapeptide (A2pm->D-ala), one uncrosslinked tetrapaptide) (middle of chain) -> N-Acetyl-D-glucosamine(anhydrous)N-Acetylmuramyl-tetrapeptide + Two disacharide linked murein units, tetrapeptide corsslinked tetrapeptide (A2pm->D-ala) (middle of chain)  (periplasm)
   Genes: mltB [EC55989_2963] or emtA [EC55989_1289] or mltC [EC55989_3256] or yfhD [EC55989_2845] or slt [EC55989_5054] or mltA [EC55989_3092]
   MetaNetX MNXR143248

34. Murein D,D-endopeptidase (murein4px4p) (periplasm)
   H2O + Two disacharide linked murein units, tetrapeptide corsslinked tetrapeptide (A2pm->D-ala) (middle of chain) -> Two linked disacharide tetrapeptide murein units (uncrosslinked, middle of chain)  (periplasm)
   Genes: dacB [EC55989_3600] or mepA [EC55989_2572] or pbpG [EC55989_2384]
   MetaNetX MNXR143210

35. Murein lytic transglycosylase (murein4p4p) (periplasm)
   Two linked disacharide tetrapeptide murein units (uncrosslinked, middle of chain) -> 2 N-Acetyl-D-glucosamine(anhydrous)N-Acetylmuramyl-tetrapeptide  (periplasm)
   Genes: yfhD [EC55989_2845] or mltC [EC55989_3256] or slt [EC55989_5054] or mltA [EC55989_3092] or mltB [EC55989_2963] or emtA [EC55989_1289]
   MetaNetX MNXR143245

36. Murein L,D-endopeptidase (murein3px3p) (periplasm)
   H2O + Two disacharide linked murein units, tripeptide crosslinked tripeptide (A2pm->A2pm) (middle of chain) -> Two linked disacharide tripeptide murein units (uncrosslinked, middle of chain)  (periplasm)
   MetaNetX MNXR143242

37. Murein lytic transglycosylase (murein3p3p) (periplasm)
   Two linked disacharide tripeptide murein units (uncrosslinked, middle of chain) -> 2 N-Acetyl-D-glucosamine(anhydrous)N-Acetylmuramyl-tripeptide  (periplasm)
   Genes: emtA [EC55989_1289] or mltC [EC55989_3256] or yfhD [EC55989_2845] or slt [EC55989_5054] or mltA [EC55989_3092] or mltB [EC55989_2963]
   MetaNetX MNXR143247

38. Murein L,D-endopeptidase (murein5px3p) (periplasm)
   H2O + Two disacharide linked murein units, pentapeptide corsslinked tripeptide (A2pm->A2pm) (middle of chain) -> Two linked disacharide pentapeptide and tripeptide murein units (uncrosslinked, middle of chain)  (periplasm)
   MetaNetX MNXR143243